MNXR191968: L amino acid ligase Ala Leu

Reaction: L-alanine + L-leucine + ATP = L-alanyl-L-leucine + H(+) + ADP + phosphate
Mass and charge balanced.
Compounds:
- L-alanine (MNXM1105732; chebi:57972), C3H7NO2, charge 0, SMILES C[C@H]([NH3+])C(=O)[O-]
- L-leucine (MNXM1106761; chebi:57427), C6H13NO2, charge 0, SMILES CC(C)C[C@H]([NH3+])C(=O)[O-]
- ATP (MNXM3; chebi:30616), C10H12N5O13P3, charge -4, SMILES NC1=NC=NC2=C1N=CN2[C@@H]1O[C@H](COP(=O)([O-])OP(=O)([O-])OP(=O)([O-])[O-])[C@@H](O)[C@H]1O
- L-alanyl-L-leucine (MNXM1371214; chebi:74389), C9H18N2O3, charge 0, SMILES CC(C)C[C@H](NC(=O)[C@H](C)[NH3+])C(=O)[O-]
- H(+) (MNXM1; mnx:PROTON), H, charge 1, SMILES [H+]
- ADP (MNXM40333; chebi:456216), C10H12N5O10P2, charge -3, SMILES NC1=NC=NC2=C1N=CN2[C@@H]1O[C@H](COP(=O)([O-])OP(=O)([O-])[O-])[C@@H](O)[C@H]1O
- phosphate (MNXM9; chebi:43474), HO4P, charge -2, SMILES [H]OP(=O)([O-])[O-]

The same reaction in each source database:
- BiGG LAAL15 (L amino acid ligase Ala Leu): ADP C10H12N5O10P2 + H+ + Phosphate + Ala Leu C9H18N2O3 = L-Alanine + ATP C10H12N5O13P3 + L-Leucine
- ModelSEED rxn09903 (L-amino acid ligase (Ala-Leu); LAAL15): ATP + L-Alanine + L-Leucine = ADP + Phosphate + H+ + Ala-Leu
